Pathway figure: Embden–Meyerhof–Parnas (EMP, in black) pathway and alternative glycolytic pathways found in the three domains of life
Paper: The return of metabolism: biochemistry and physiology of glycolysis. Nana‐Maria Grüning, et al. Biol Rev Camb Philos Soc. 2025 Nov 30;101(2). PMC12965863, F2

Caption: The Embden–Meyerhof–Parnas (EMP, in black) pathway and alternative glycolytic pathways found in the three domains of life. The Entner–Doudoroff pathway (ED, in blue) is typical of aerobic bacteria and diverges from the EMP pathway after the first step of glucose phosphorylation. Archaea exploit two variations of the ED pathway, i.e. the non‐phosphorylative ED pathway (npED, in pink) and the semi‐phosphorylative ED pathway (spED, also in pink) or combinations thereof. The first two joined reactions convert glucose into 2‐keto‐3‐deoxy‐gluconate (KDG), then the spED merges into the classical ED pathway by phosphorylation of KDG to 2‐keto‐deoxy‐6‐phosphogluconate (KDPG), while the npED proceeds to eventually convert KDG into pyruvate and 2‐phosphoglycerate, thus merging into the lower part of the EMP pathway. The bifunctional KD(P)G aldolase would cover reaction 14 and 17. The Rapoport–Luebering shunt (RL, in yellow) is a variant of the EMP pathway which enables red blood cells to produce 2,3‐bisphosphoglycerate (2,3BPG), mediating oxygen release from haemoglobin. A further variant of the EMP pathway found in some plants employs a non‐phosphorylating version of GAPDH (GAPN, in purple) which bypasses the formation of 1,3‐bisphosphoglycerate (1,3BPG), whereas in archaea (and some bacteria) the bypass can involve GAPN and sometimes GAPOR. Finally, the phosphoketolase or Bifido shunt (PKT, in green) includes a group of reactions that allow lactic acid bacteria of the human gut to convert intermediates of upper glycolysis directly into acetyl‐CoA
